ATP6V0C: innate immunity interactions
Curated in InnateDB. Organism: Homo sapiens.

- ATP6V0C interacts with EDA (physical association). two hybrid, PMID 25416956
- ATP6V0C interacts with MSR1 (physical association). two hybrid, PMID 25416956
- ATP6V0C interacts with PSMA3 (physical association). two hybrid, PMID 25416956
- ATP6V0C interacts with SMIM3 (physical association). two hybrid, PMID 25416956